PLA2G12A (phospholipase A2, group XIIA)
Signalling relations curated in SPIKE. Organism: Homo sapiens.

- Upstream: MYC activates (+) PLA2G12A by transcription regulation. MYC putative target genes [Zeller 2006, PMID 17093053]